Trans-cinnamate biosynthesis in Digitalis lanata (Grecian foxglove)

Class: Phenylpropanoid metabolism

Sub-pathway: trans-cinnamate from L-phenylalanine
Step 1 of 1: Phenylalanine ammonia-lyase, UniProt O23924, EC 4.3.1.24
  L-phenylalanine = (E)-cinnamate + NH4(+) [RHEA:21384]
  Location: Cytoplasm
  Evidence for the pathway: curator inference
